CCDC154 (Homo sapiens): relations recorded in Comparative Toxicogenomics Database

CCDC154 is affected by 4,4'-sulfonyldiphenol [PMID 31601247]; Arsenic [PMID 25304211]; Resveratrol [PMID 23557933]; aristolochic acid A [PMID 33212167]; benzo[a]pyrene [PMID 27901495, 30157460]; birabresib [PMID 35486664]; bisphenol A [PMID 25181051, 31715268]; cisplatin [PMID 27392435]; ozone [PMID 35430440]; triphenyltin analog [PMID 31634547]; urethane [PMID 28818685]; valproic acid [PMID 29154799].